cox5aa (ZFIN:ZDB-GENE-050522-133)
GO-CAM causal activity model. Organism: Danio rerio.

Annotated activities:
- cox5aa has cytochrome-c oxidase activity [PMID 17761683]
- cox5aa acts causally upstream of or within spinal cord motor neuron differentiation [PMID 17761683]
- cox5aa acts causally upstream of or within embryonic organ development [PMID 17761683]